MNXR174451: cellular plasminogen activator

Reaction: a plasmin (MNXM9031) = Plasminogen (MNXM96978)
Not balanced or not checked.
Compounds:
- a plasmin (MNXM9031; metacycM:Plasmins)
- Plasminogen (MNXM96978; seedM:cpd11692)
EC numbers: 3.4.21.73 (u-plasminogen activator)

The same reaction in each source database:
- ModelSEED rxn18102 (cellular plasminogen activator; 3.4.21.73-RXN.c; abbokinase; double-chain urokinase-type plasminogen activator; two-chain urokinase-type plasminogen activator; u-PA; u-plasminogen activator; uPA; urinary esterase A; urinary plasminogen activator; urokinase; urokinase plasminogen activator; urokinase-type plasminogen activator): plasminogen = Plasmins
